Curated chemical-gene interactions, Comparative Toxicogenomics Database
Organism: Gallus gallus

The compound deficiency results in decreased expression of mRNA:
- NPSR1, POMC (PMID 20850559)

The compound deficiency results in decreased expression of protein:
- NPSR1 (PMID 20850559)

Interactions in context:
- the compound deficiency affects the reaction [Testosterone results in increased expression of NPSR1 mRNA] (PMID 20850559)
- the compound deficiency inhibits the reaction [Testosterone results in increased expression of NPSR1 protein] (PMID 20850559)
- [Testosterone co-treated with the compound deficiency] results in decreased expression of POMC mRNA (PMID 20850559)

Compound: Water (MeSH D014867)
